Organism: Homo sapiens
Source: CollecTRI2
Regulator class: transcription cofactor
Content: signed links from curated resources and from text mining of abstracts (ExTRI2); counts in brackets are statements of an increase or a decrease

Activated targets (100):
- ADAM17 (ADAM metallopeptidase domain 17): ExTRI2 (3 up, 1 down); PMID 25544160, 34130299, 26881964
- AFMID (arylformamidase): ExTRI2; PMID 10963546
- AGER (advanced glycosylation end-product specific receptor): ExTRI2; PMID 30343390
- AGT (angiotensinogen): ExTRI2; PMID 23176219
- ALOX5 (arachidonate 5-lipoxygenase): ExTRI2 (2 up, 0 down); PMID 19586628
- AMBP (alpha-1-microglobulin/bikunin precursor): ExTRI2 (2 up, 1 down); PMID 7505589, 14621078, 15771699, 9703243
- ANXA2 (annexin A2): ExTRI2; PMID 24247640
- BMAL1 (basic helix-loop-helix ARNT like 1): ExTRI2; PMID 33287957
- BRAP (BRCA1 associated protein): ExTRI2; PMID 28476309
- CASP3 (caspase 3): ExTRI2; PMID 33935789, 15879139
- CCL2 (C-C motif chemokine ligand 2): ExTRI2 (5 up, 2 down); PMID 10589939, 26581328, 10461681, 12759451, 15033639
- CCL22 (C-C motif chemokine ligand 22): ExTRI2; PMID 36102787
- CCL3 (C-C motif chemokine ligand 3): ExTRI2; PMID 15034066
- CCN4 (cellular communication network factor 4): ExTRI2; PMID 23316072
- CCND1 (cyclin D1): ExTRI2 (3 up, 0 down); PMID 15010259, 34580954
- CCNE1 (cyclin E1): ExTRI2; PMID 16929516, 22564522
- CEACAM6 (CEA cell adhesion molecule 6): ExTRI2; PMID 28275137
- CEBPA (CCAAT enhancer binding protein alpha): ExTRI2; PMID 26193632
- CRISPLD2 (cysteine rich secretory protein LCCL domain containing 2): ExTRI2; PMID 15771699
- CSF2 (colony stimulating factor 2): ExTRI2; PMID 7691110
- CTSB (cathepsin B): ExTRI2 (8 up, 0 down); PMID 17442971, 18250185, 34896570, 7872798, 1710889, 8204657
- CUX1 (cut like homeobox 1): ExTRI2; PMID 18403643
- CXCL3 (C-X-C motif chemokine ligand 3): ExTRI2 (3 up, 0 down); PMID 24728725
- CXCL8 (C-X-C motif chemokine ligand 8): ExTRI2 (56 up, 4 down); PMID 12782302, 16632517, 1569186, 11461907, 26453303, 14730209, 7691110, 16526249 and 22 more
- DEFB4A (defensin beta 4A): ExTRI2 (5 up, 0 down); PMID 12832046
- DUOX2 (dual oxidase 2): ExTRI2; PMID 27282560
- EGF (epidermal growth factor): ExTRI2; PMID 37119853, 14673143
- EGFR (epidermal growth factor receptor): ExTRI2 (12 up, 4 down); PMID 32121107, 36641641, 22824072, 37772690, 18772136, 34130299, 27282560, 20724237 and 6 more
- EIF2AK3 (eukaryotic translation initiation factor 2 alpha kinase 3): ExTRI2; PMID 7208048
- ERN1 (endoplasmic reticulum to nucleus signaling 1): ExTRI2; PMID 33760106
- F10 (coagulation factor X): ExTRI2; PMID 1519213
- F2R (coagulation factor II thrombin receptor): ExTRI2 (2 up, 0 down); PMID 12645829, 24052258, 15891109
- F2RL1 (F2R like trypsin receptor 1): ExTRI2 (11 up, 0 down); PMID 23392769, 32121107, 26140667, 21576245, 29980681, 28835277, 12759451, 37072694 and 2 more
- F3 (coagulation factor III, tissue factor): ExTRI2 (4 up, 0 down); PMID 25465717
- F5 (coagulation factor V): ExTRI2 (2 up, 0 down); PMID 9242537, 16181989
- FAS (Fas cell surface death receptor): ExTRI2; PMID 33964209
- FGB (fibrinogen beta chain): ExTRI2; PMID 6550499, 2142607
- FGF2 (fibroblast growth factor 2): ExTRI2 (3 up, 1 down); PMID 30171733, 17950695, 34425388
- GCLC (glutamate-cysteine ligase catalytic subunit): ExTRI2 (2 up, 0 down); PMID 12892996
- GFI1 (growth factor independent 1 transcriptional repressor): ExTRI2; PMID 28202548
- HMGB1 (high mobility group box 1): ExTRI2 (3 up, 0 down); PMID 29025713, 24325600, 33391251
- ICAM1 (intercellular adhesion molecule 1): ExTRI2 (14 up, 0 down); PMID 9665080, 17024574, 9434321, 9834131, 12731061
- IFNB1 (interferon beta 1): ExTRI2 (2 up, 0 down); PMID 35154115, 31284755
- IL10 (interleukin 10): ExTRI2 (8 up, 1 down); PMID 26862528, 36102787, 29710424, 35154115
- IL13 (interleukin 13): ExTRI2 (7 up, 0 down); PMID 25633855, 23347423, 25976462
- IL17A (interleukin 17A): ExTRI2; PMID 24670675
- IL1B (interleukin 1 beta): ExTRI2 (11 up, 0 down); PMID 26269588, 30051912, 31263499, 35111515, 15034066, 32981934, 28204821, 29228045 and 1 more
- IL5 (interleukin 5): ExTRI2; PMID 15273079
- IL6 (interleukin 6): ExTRI2 (3 up, 1 down); PMID 11849320, 8112434, 20969469
- ITGAM (integrin subunit alpha M): ExTRI2; PMID 8400269
- ITGB2 (integrin subunit beta 2): ExTRI2; PMID 8400269
- JAM3 (junctional adhesion molecule 3): ExTRI2; PMID 26047922
- KLK1 (kallikrein 1): ExTRI2; PMID 14705767
- LYZ (lysozyme): ExTRI2; PMID 11348643
- MAPK1 (mitogen-activated protein kinase 1): ExTRI2 (7 up, 0 down); PMID 14730209, 11889128, 10497394, 7208048, 36674635, 29980681, 21600177
- MMP1 (matrix metallopeptidase 1): ExTRI2; PMID 26343064
- MMP12 (matrix metallopeptidase 12): ExTRI2; PMID 14633606
- MMP13 (matrix metallopeptidase 13): ExTRI2 (3 up, 0 down); PMID 20965700, 34270864, 34580987
- MMP2 (matrix metallopeptidase 2): ExTRI2 (13 up, 1 down); PMID 20965700, 18250185, 19586628, 11598905, 12795793, 2544455, 16403942, 34580954
- MMP3 (matrix metallopeptidase 3): ExTRI2 (2 up, 1 down); PMID 2544455, 3162216, 8149741
- MMP9 (matrix metallopeptidase 9): ExTRI2 (7 up, 1 down); PMID 30422384, 17382921, 25929954, 17384080, 21600177, 20111696, 17289834
- MPO (myeloperoxidase): ExTRI2; PMID 12186827
- MRC1 (mannose receptor C-type 1): ExTRI2; PMID 36102787
- MUC1 (mucin 1, cell surface associated): ExTRI2 (9 up, 1 down); PMID 15849214, 17600314, 32812123
- MUC2 (mucin 2, oligomeric mucus/gel-forming): ExTRI2; PMID 12042033
- MUC4 (mucin 4, cell surface associated): ExTRI2 (4 up, 0 down); PMID 12495942, 32812123
- MUC5AC (mucin 5AC, oligomeric mucus/gel-forming): ExTRI2 (102 up, 3 down); PMID 21773870, 10330040, 11919081, 16491824, 10843967, 31466461, 19394453, 17395013 and 31 more
- MUC5B (mucin 5B, oligomeric mucus/gel-forming): ExTRI2; PMID 16127146, 26993521, 32812123
- MYLK3 (myosin light chain kinase 3): ExTRI2; PMID 10497394
- N4BP2L2 (NEDD4 binding protein 2 like 2): ExTRI2; PMID 19506020
- NOS2 (nitric oxide synthase 2): ExTRI2; PMID 18283562
- NQO1 (NAD(P)H quinone dehydrogenase 1): ExTRI2 (4 up, 0 down); PMID 37130173, 17395013, 22659878
- PGF (placental growth factor): ExTRI2 (8 up, 0 down); PMID 34967007, 25186164, 29722565
- POMC (proopiomelanocortin): ExTRI2; PMID 3651174
- PPARGC1A (PPARG coactivator 1 alpha): ExTRI2; PMID 31519688
- PRKD1 (protein kinase D1): ExTRI2; PMID 31142616
- PRRT2 (proline rich transmembrane protein 2): ExTRI2; PMID 22824072
- PTGS2 (prostaglandin-endoperoxide synthase 2): ExTRI2 (2 up, 0 down); PMID 12832284, 10720537
- PWAR1 (Prader Willi/Angelman region RNA 1): ExTRI2; PMID 19132232
- RNASE3 (ribonuclease A family member 3): ExTRI2; PMID 9887052
- SCNN1A (sodium channel epithelial 1 subunit alpha): ExTRI2 (2 up, 0 down); PMID 37895029, 20043279
- SDHC (succinate dehydrogenase complex subunit C): ExTRI2; PMID 16491824
- SELE (selectin E): ExTRI2; PMID 11104655
- SELPLG (selectin P ligand): ExTRI2; PMID 11520793
- SERP1 (stress associated endoplasmic reticulum protein 1): ExTRI2; PMID 8416956
- SERPINA1 (serpin family A member 1): ExTRI2 (3 up, 2 down); PMID 26177797, 22507634, 1707513, 2679136, 2788908
- SLPI (secretory leukocyte peptidase inhibitor): ExTRI2 (11 up, 8 down); PMID 8105697, 10979241, 10645890, 11133497, 18699987, 34580954, 11017916, 8095408 and 3 more
- SLTM (SAFB like transcription modulator): ExTRI2 (2 up, 0 down); PMID 37926919, 34597246
- SOD1 (superoxide dismutase 1): ExTRI2; PMID 35154115
- SPTLC2 (serine palmitoyltransferase long chain base subunit 2): ExTRI2 (3 up, 0 down); PMID 31472960, 29025713
- TGFA (transforming growth factor alpha): ExTRI2 (2 up, 0 down); PMID 17143494, 28507586
- TGFB1 (transforming growth factor beta 1): ExTRI2 (2 up, 0 down); PMID 23347423, 31613648, 12526812
- TGIF1 (TGFB induced factor homeobox 1): ExTRI2; PMID 18441095
- THBD (thrombomodulin): ExTRI2 (2 up, 1 down); PMID 1312301, 10412150, 7473950, 11558626
- TLR4 (toll like receptor 4): ExTRI2 (6 up, 1 down); PMID 15614130, 12782302, 34076894, 27282560, 26833899, 18772136, 21098233
- TNF (tumor necrosis factor): ExTRI2 (4 up, 0 down); PMID 32981934, 31263499, 12166781, 22999209, 18323746
- TNNI3 (troponin I3, cardiac type): ExTRI2; PMID 37984289
- TRAF6 (TNF receptor associated factor 6): ExTRI2 (2 up, 0 down); PMID 26833899, 36604792
- TRPV4 (transient receptor potential cation channel subfamily V member 4): ExTRI2 (4 up, 0 down); PMID 24906497, 28389775, 25878251
- UNC13D (unc-13 homolog D): ExTRI2; PMID 29767240

Repressed targets (87):
- PI3 (peptidase inhibitor 3): ExTRI2 (2 up, 1 down); PMID 10979241, 10486558, 18203972
- VWF (von Willebrand factor): ExTRI2 (0 up, 2 down); PMID 2122538
- SERPINE1 (serpin family E member 1): ExTRI2 (0 up, 3 down); PMID 9112653, 7620159, 7521069
- SPN (sialophorin): ExTRI2; PMID 7662987, 7511653
- PROC (protein C, inactivator of coagulation factors Va and VIIIa): ExTRI2; PMID 1793515
- MYC (MYC proto-oncogene, bHLH transcription factor): ExTRI2; PMID 8878557
- DCN (decorin): ExTRI2 (1 up, 1 down); PMID 24023624
- DNAH8 (dynein axonemal heavy chain 8): ExTRI2; PMID 9882453
- IRAK1 (interleukin 1 receptor associated kinase 1): ExTRI2; PMID 11461907
- FN1 (fibronectin 1): ExTRI2 (3 up, 5 down); PMID 1846732, 8463250, 20876890, 1351853, 9795279, 6902725, 8040604, 8601737 and 1 more
- ADIPOQ (adiponectin, C1Q and collagen domain containing): ExTRI2 (1 up, 1 down); PMID 23562077, 20814418, 15528304
- ANXA1 (annexin A1): ExTRI2; PMID 17023068, 2143470
- CFTR (CF transmembrane conductance regulator): ExTRI2 (0 up, 2 down); PMID 23220915
- IGF1 (insulin like growth factor 1): ExTRI2 (1 up, 1 down); PMID 20478544, 32952570
- CD40 (CD40 molecule): ExTRI2 (0 up, 4 down); PMID 12223522, 16959917
- PPBP (pro-platelet basic protein): ExTRI2; PMID 2039437
- CD86 (CD86 molecule): ExTRI2; PMID 16959917
- BACH1 (BTB domain and CNC homolog 1): ExTRI2; PMID 37130173
- F13A1 (coagulation factor XIII A chain): ExTRI2 (2 up, 1 down); PMID 9988331, 18392324
- SCARB1 (scavenger receptor class B member 1): ExTRI2 (0 up, 2 down); PMID 24423486, 27865981, 22442701, 31999802
- MTA2 (metastasis associated 1 family member 2): ExTRI2 (0 up, 2 down); PMID 30642362
- CD79A (CD79a molecule): ExTRI2; PMID 12654638, 32022432, 2947759
- LOX (lysyl oxidase): ExTRI2; PMID 36641641
- MUC16 (mucin 16, cell surface associated): ExTRI2 (1 up, 1 down); PMID 18436821
- EMILIN1 (elastin microfibril interfacer 1): ExTRI2; PMID 28074935, 24513040
- CD80 (CD80 molecule): ExTRI2; PMID 16959917
- NRAS (NRAS proto-oncogene, GTPase): ExTRI2; PMID 8878557
- LCAT (lecithin-cholesterol acyltransferase): ExTRI2; PMID 7583533
- TNFSF13B (TNF superfamily member 13b): ExTRI2; PMID 29710424
- HMOX1 (heme oxygenase 1): ExTRI2 (1 up, 5 down); PMID 28588027, 25497734, 31871555
- CXCL12 (C-X-C motif chemokine ligand 12): ExTRI2; PMID 15010367, 12068293
- ANGPT1 (angiopoietin 1): ExTRI2 (0 up, 2 down); PMID 30086801, 20485441
- ANPEP (alanyl aminopeptidase, membrane): ExTRI2; PMID 30707714
- TP53 (tumor protein p53): ExTRI2 (1 up, 2 down); PMID 20883273, 26833899
- GCSH (glycine cleavage system protein H): ExTRI2 (2 up, 1 down); PMID 10350652
- F7 (coagulation factor VII): ExTRI2; PMID 8259540
- ERBB2 (erb-b2 receptor tyrosine kinase 2): ExTRI2 (1 up, 1 down); PMID 15923396
- HSPA5 (heat shock protein family A (Hsp70) member 5): ExTRI2 (2 up, 3 down); PMID 17761833, 16551967, 26567890, 33760106
- CXADR (CXADR cell adhesion molecule): ExTRI2; PMID 35122600
- EFEMP2 (EGF-like fibulin extracellular matrix protein 2): ExTRI2; PMID 36641641
- PPP1R15A (protein phosphatase 1 regulatory subunit 15A): ExTRI2 (1 up, 1 down); PMID 26567890
- ELN (elastin): ExTRI2 (11 up, 15 down); PMID 11889128, 33108351, 16473861, 36641641, 18441095, 6907273, 10219659, 25935650 and 25 more
- KRAS (KRas proto-oncogene, GTPase): ExTRI2; PMID 20081861
- TNFRSF11B (TNF receptor superfamily member 11b): ExTRI2; PMID 31899346
- SIRT1 (sirtuin 1): ExTRI2 (1 up, 3 down); PMID 28588027
- TIMP1 (TIMP metallopeptidase inhibitor 1): ExTRI2; PMID 3162216, 20111696, 21731773
- CD14 (CD14 molecule): ExTRI2 (0 up, 2 down); PMID 10194477
- FBLN5 (fibulin 5): ExTRI2; PMID 33108351
- IRF5 (interferon regulatory factor 5): ExTRI2 (0 up, 2 down); PMID 26833899
- VCAM1 (vascular cell adhesion molecule 1): ExTRI2; PMID 12031650, 11520773, 15010367
- ABCA1 (ATP binding cassette subfamily A member 1): ExTRI2; PMID 29437605
- FGF21 (fibroblast growth factor 21): ExTRI2; PMID 33287957
- C5AR1 (complement C5a receptor 1): ExTRI2; PMID 32205444
- DDIT3 (DNA damage inducible transcript 3): ExTRI2 (1 up, 1 down); PMID 17761833, 26567890
- TJP1 (tight junction protein 1): ExTRI2; PMID 31871555
- MYB (MYB proto-oncogene, transcription factor): ExTRI2 (0 up, 2 down); PMID 8878557
- SERPINA10 (serpin family A member 10): ExTRI2 (0 up, 2 down); PMID 34134169
- BPIFA1 (BPI fold containing family A member 1): ExTRI2 (0 up, 2 down); PMID 23741370, 22798424, 24124190
- ADAMTS13 (ADAM metallopeptidase with thrombospondin type 1 motif 13): ExTRI2; PMID 25422322, 18006046
- OCLN (occludin): ExTRI2; PMID 31871555
- SERPINF2 (serpin family F member 2): ExTRI2; PMID 6980881
- CXCL1 (C-X-C motif chemokine ligand 1): ExTRI2; PMID 15033639
- IRS1 (insulin receptor substrate 1): ExTRI2; PMID 33450865
- APAF1 (apoptotic peptidase activating factor 1): ExTRI2; PMID 27342975
- TFPI (tissue factor pathway inhibitor): ExTRI2; PMID 19132232, 1558967, 1519213, 31555705
- NKRF (NFKB repressing factor): ExTRI2; PMID 28322300
- PLG (plasminogen): ExTRI2; PMID 7016219, 6980881, 2445046
- XBP1 (X-box binding protein 1): ExTRI2; PMID 17761833
- PRG4 (proteoglycan 4): ExTRI2; PMID 15934070
- ABCA13 (ATP binding cassette subfamily A member 13): ExTRI2; PMID 29437605
- AICDA (activation induced cytidine deaminase): ExTRI2; PMID 29710424
- PLAU (plasminogen activator, urokinase): ExTRI2 (0 up, 2 down); PMID 8126385, 12543785
- F2 (coagulation factor II, thrombin): ExTRI2 (1 up, 1 down); PMID 18931532, 2318847
- SERPINA6 (serpin family A member 6): ExTRI2; PMID 38042488, 22890008, 2370299, 33085168, 30452386, 29273683, 27339896
- ATF6 (activating transcription factor 6): ExTRI2 (1 up, 1 down); PMID 26567890, 33760106
- VEGFA (vascular endothelial growth factor A): ExTRI2 (4 up, 3 down); PMID 26453303, 12503703, 17143494, 17950695, 26672607, 19136576
- CSF3R (colony stimulating factor 3 receptor): ExTRI2 (0 up, 5 down); PMID 20205821, 14587040
- CD163 (CD163 molecule): ExTRI2 (1 up, 2 down); PMID 21606088
- F8 (coagulation factor VIII): ExTRI2 (1 up, 1 down); PMID 21475777
- BMPR2 (bone morphogenetic protein receptor type 2): ExTRI2; PMID 34181952
- MMP8 (matrix metallopeptidase 8): ExTRI2; PMID 16526249
- UCP1 (uncoupling protein 1): ExTRI2; PMID 23562077
- BCL2L1 (BCL2 like 1): ExTRI2; PMID 28073911
- SERPINC1 (serpin family C member 1): ExTRI2 (1 up, 1 down); PMID 2732232, 18496242
- CDH5 (cadherin 5): ExTRI2; PMID 31612267
- IL4 (interleukin 4): ExTRI2; PMID 7722333
- GRN (granulin precursor): ExTRI2 (1 up, 2 down); PMID 24186875, 18568075, 31640144, 20809089

Targets with no sign in the literature, given a positive sign by the database's default rules (40):
- A2M (alpha-2-macroglobulin): ExTRI2; PMID 6195065
- ACE2 (angiotensin converting enzyme 2): ExTRI2; PMID 37187291
- ACHE (acetylcholinesterase (Yt blood group)): ExTRI2; PMID 9882453
- ADRA1D (adrenoceptor alpha 1D): ExTRI2; PMID 21670065
- AKR1B1 (aldo-keto reductase family 1 member B): ExTRI2; PMID 33417945
- AKT1 (AKT serine/threonine kinase 1): ExTRI2; PMID 15891109
- ALB (albumin): ExTRI2; PMID 19423716, 16888752, 8783637, 17263903
- APOA1 (apolipoprotein A1): ExTRI2; PMID 7583533
- C1GALT1C1 (C1GALT1 specific chaperone 1): ExTRI2; PMID 32683071
- CAT (catalase): ExTRI2; PMID 18606005
- CCNE2 (cyclin E2): ExTRI2; PMID 16929516
- CDH1 (cadherin 1): ExTRI2; PMID 27751187
- CLEC4E (C-type lectin domain family 4 member E): ExTRI2; PMID 29401615
- CLEC6A (C-type lectin domain containing 6A): ExTRI2; PMID 29401615
- COL17A1 (collagen type XVII alpha 1 chain): ExTRI2; PMID 11710917, 21979170
- CP (ceruloplasmin): ExTRI2; PMID 8595398
- CST3 (cystatin C): ExTRI2; PMID 1710889, 7872798
- CXCL2 (C-X-C motif chemokine ligand 2): ExTRI2; PMID 24728725
- FOS (Fos proto-oncogene, AP-1 transcription factor subunit): ExTRI2; PMID 8878557
- GYPA (glycophorin A (MNS blood group)): ExTRI2; PMID 8217835, 9054658
- HGF (hepatocyte growth factor): ExTRI2; PMID 19389925
- HPRT1 (hypoxanthine phosphoribosyltransferase 1): ExTRI2; PMID 26969882
- IL33 (interleukin 33): ExTRI2; PMID 22307629
- JMJD6 (jumonji domain containing 6, arginine demethylase and lysine hydroxylase): ExTRI2; PMID 11877474
- KNG1 (kininogen 1): ExTRI2; PMID 11385999
- KRT19 (keratin 19): ExTRI2; PMID 9105057
- LPA (lipoprotein(a)): ExTRI2; PMID 9111002
- OXR1 (oxidation resistance 1): ExTRI2; PMID 35841468
- PC (pyruvate carboxylase): ExTRI2; PMID 3676285
- PLAUR (plasminogen activator, urokinase receptor): ExTRI2; PMID 14688365
- RNASEL (ribonuclease L): ExTRI2; PMID 12118002
- SCNN1G (sodium channel epithelial 1 subunit gamma): ExTRI2; PMID 17090546
- SELL (selectin L): ExTRI2; PMID 8400269
- SERPINB6 (serpin family B member 6): ExTRI2; PMID 7548163
- SOD3 (superoxide dismutase 3): ExTRI2; PMID 25582887
- SPARC (secreted protein acidic and cysteine rich): ExTRI2; PMID 1555584
- TBL1X (transducin beta like 1 X-linked): ExTRI2; PMID 37589142
- TFRC (transferrin receptor): ExTRI2; PMID 12222675
- THBS1 (thrombospondin 1): ExTRI2; PMID 36875428
- TMEM37 (transmembrane protein 37): ExTRI2; PMID 21719601

Regulator: ELANE (elastase, neutrophil expressed)
